Caption: Cold promotes lipolysis in WAT resulting in the release of free fatty acids (FFA) that directly serve as substrates for BAT-mediated thermogenesis or are delivered to the liver, where they undergo conversion to acylcarnitines due to an increased CPT1 gene expression mediated by HNF4α activation. Liver-derived acylcarnitines are an alternative fuel source for BAT-mediated thermogenesis. Cold exposure also activates the alternative pathway of bile acid synthesis in the liver. Bile acids induce changes in the gut microbiome, resulting in production of microbial metabolites with thermogenic activity. This figure was created using BioRender (https://biorender.com/).
Paper: Lipid Regulators of Thermogenic Fat Activation. Hongsuk Park, et al. Trends Endocrinol Metab. ;30(10):710-723. PMC6779522, F1
Pathway figure: Inter-organ communication regulating brown fat-mediated thermogenesis
